Reaction: NAD+ + 4-Methylpentan-1-ol <-> NADH + H+ + 4-Methylpentanal (SABIO-RK)
MetaNetX Reaction: MNXR130024

Drosophila lebanonensis: alcohol dehydrogenase (EC 1.1.1.1).
  - 4-Methylpentan-1-ol + NAD+ => NADH + H+ + 4-Methylpentanal; recombinant; pH 9.5, 23.5 °C; concentration(NAD+) 0.0005 M, kcat 1.7 s^-1, kcat/Km(4-Methylpentan-1-ol) 2100 M^-1 s^-1, concentration(4-Methylpentan-1-ol) 5e-05 to 0.1 M, Km(4-Methylpentan-1-ol) 0.00081 M